# acyl-coenzyme A diphosphatase NUDT19, mitochondrial
KEGG ortholog K13355
Symbol: NUDT19
EC: 3.6.1.77

[Pathways]
* Peroxisome (map04146)

[Functional classification]
* Enzymes > 3. Hydrolases > 3.6  Acting on acid anhydrides > 3.6.1  In phosphorus-containing anhydrides > 3.6.1.77  coenzyme A diphosphatase

[Genes in model organisms]
* Homo sapiens (human): NUDT19
* Mus musculus (house mouse): Nudt19
* Drosophila melanogaster (fruit fly): CG10194, CG10195, CG18094
* Rattus norvegicus (rat): Nudt19
* Danio rerio (zebrafish): nudt19

[Cross-references]
* GO: 0010945

[References]
* Ofman R et al. Proteomic analysis of mouse kidney peroxisomes: identification of RP2p as a peroxisomal nudix hydrolase with acyl-CoA diphosphatase activity. Biochem J 393:537-43 (2006) PMID:16185196
